homogentisate 1,2-dioxygenase (EC 1.13.11.5): catalytic mechanism

Homogentistate dioxygenase (HGO) catalyses the metabolic degredation of Phe and Tyr amino acids. The ring opening reaction requires non-heme Fe(2+) to incorporate both atoms of molecular oxygen into homogentisate. The accumulation of this substrate, when insufficient levels of HGO are present, results in the deposition of of insoluble ochromotic pigments in conective tissues, leading to degenerative arthritis.
Reference protein: Homogentisate 1,2-dioxygenase, HGD (Q93099) of Homo sapiens (Human)
Reaction: dioxygen (CHEBI:15379) + homogentisate (CHEBI:16169) => hydron (CHEBI:15378) + 4-maleylacetoacetate (CHEBI:17105)

Catalytic residues:
- His335 (His335 in PDB 1ey2 chain A, CATH 2.60.120.10): metal ligand
- His292 (His292 in PDB 1ey2 chain A, CATH 2.60.120.10): electrostatic stabiliser, enhance reactivity
- Glu341 (Glu341 in PDB 1ey2 chain A, CATH 2.60.120.10): metal ligand
- His371 (His371 in PDB 1ey2 chain A, CATH 2.60.120.10): metal ligand
- His365 (His365 in PDB 1ey2 chain A, CATH 2.60.120.10): proton acceptor, proton donor

Mechanism proposal 1 (rating 3 of 3): Direct bidentate coordination occurs between Fe(2+) and the homogentisate 1-acetate and 2-hydroxylate groups, while His 292 hydrogen bonds to to the 5-hydroxyl group. The essential metal ion is coordinated to His 371, His 335 and Glu 341. Molecular dioxygen binds to iron and reacts with homogentisate, forming a peroxo-bridged intermediate. The second step is a homolytic cleave of the O-O bond in this intermediate, which generates an arene oxide radical. Lastly, nucleophilic attack of the iron bound OH group at the carbonyl of the arene oxide radical, opening the epoxide ring. In the mechanism proposed above, His 292 is expected to remain neutral, limiting its role to substrate binding. However, a second mechanism, higher in energy, proposed by Borowski et al. implicates His 292 as a general acid/base in a proton assisted Criegee Rearrangement for HGO.
Step 1. The iron-bound dioxygen attacks the aromatic ring at the C2 carbon
Step 2. The peroxo group abstracts a proton from His365.
Step 3. A single electron from the iron(II) ion is donated to the peroxo group, which initiates the homolytic cleavage of the peroxo bond.
Step 4. An epoxide ring is formed via homolytic rearrangement.
Step 5. The hydroxide group attacks the carbonyl group bound to the iron(III) ion to form the new carboxylic acid group.
Step 6. The epoxide group collapses.
Step 7. The hydroxyl radical initiates a homolytic rearrangement that results in the formation of the final product and a single electron transfer to the Fe(III) centre to regenerate the cofactor.
Step 8. Inferred step in which His365 abstracts a proton from the product to regenerate the active site.
Chemical components: bimolecular nucleophilic addition, native state of cofactor regenerated, inferred reaction step, overall product formed, native state of enzyme regenerated, electron transfer, homolysis, intramolecular homolytic addition, overall reactant used, intramolecular homolytic elimination, proton transfer
References: Catalytic Reaction Mechanism of Homogentisate Dioxygenase: A Hybrid DFT Study (PMID:16332080); Crystal structure of human homogentisate dioxygenase. (PMID:10876237); Structure and function of atypically coordinated enzymatic mononuclear non-heme-Fe(II) centers. (PMID:24850951)
